A compound

Properties:
  Formula: C12H10O
  Exact mass: 170.0732
  Mol weight: 170.21

This compound is 4-Hydroxybiphenyl.
KEGG compound C14224
Also called: 4-Phenylphenol

Cross-references:
  CAS: 92-69-3
  PubChem: 7847034
  NIKKAJI: J3.561K
